Pathway figure: Processing and digestion of engulfed apoptotic cells utilizes LC3-associated phagocytosis and promotes an anti-inflammatory response
Paper: Prix Fixe: Efferocytosis as a Four-Course Meal. Jennifer Martinez. Curr Top Microbiol Immunol. ;403:1-36. PMC5587179, F2
Text mining of the figure suggests these Homo sapiens genes: UVRAG, ATG7, ATG12, ABCA1

Caption: The processing and digestion of engulfed apoptotic cells utilizes LC3-associated phagocytosis and promotes an anti-inflammatory response. Upon engulfment of apoptotic cells (or other dying cells), components of the LC3-associated phagocytosis (LAP) pathway are recruitment to dead cell-containing phagosome (or LAPosome). The Class III PI3 K complex, composed of Beclin-1, VPS34, UVRAG, and Rubicon, is critical to the sustained and localized production of PI(3)P at the LAPosome. PI(3)P serves two roles—the recruitment of the downstream autophagic/LAP machinery (such as ATG5, ATG12, ATG16L, ATG7) and stabilization of the NOX2 complex for the production of ROS. Of note, Rubicon is also required for the stabilization of the NOX2 complex. Both ROS and PI(3)P are required for lipidation and translocation of LC3-II to the single membrane of the LAPosome, and LC3-II is required for fusion to the lysosome and maturation of LAPosome. The anti-inflammatory effects of efferocytosis are mediated by the activity of lipid and cholesterol sensors, such as ABCA1, LXR, PPARγ, PPARδ, and PGC-1β, leading to the production of anti-inflammatory mediators, IL-10 and TGFβ. Pro-inflammatory mediators, such as IL-12, are actively repressed. Perturbations in this process can result in inflammation and autoimmunity
